Ortholog: melanoma antigen recognized by T-cells 1
KEGG ortholog K17303
Symbol: MLANA, MART1

Functional classification
  KEGG Orthology (KO) > Brite Hierarchies > Protein families: signaling and cellular processes > Exosome
  Exosome > Exosomal proteins > Exosomal proteins of melanoma cells

Genes in model organisms
  Homo sapiens (human): MLANA
  Mus musculus (house mouse): Mlana
  Rattus norvegicus (rat): Mlana
  Danio rerio (zebrafish): mlana

References
  Hoashi T et al. MART-1 is required for the function of the melanosomal matrix protein PMEL17/GP100 and the maturation of melanosomes. J Biol Chem 280:14006-16 (2005) doi:10.1074/jbc.M413692200
